Caption: Suggested LysoPS-mediated oral tolerance pathway
Paper: Intestinal Microfold Cells Play a Critical Role in the Uptake and Oral Tolerance Mediated by Lysophosphatidylserine-Containing Lipidic Nanoparticles. Vincent Chak, et al. Nanomaterials (Basel). 2026 Apr;16(7). PMC13074963, F7
Pathway figure: Intestinal Microfold Cells Play a Critical Role in the Uptake and Oral Tolerance Mediated by Lysophosphatidylserine-Containing Lipidic Nanoparticles
